aureusidin
Mus musculus, Comparative Toxicogenomics Database, MeSH C416232

Interactions in context:
- aureusidin inhibits the reaction [Lipopolysaccharides results in increased expression of IL6 mRNA] (PMID 31790703)
- aureusidin inhibits the reaction [Lipopolysaccharides results in increased phosphorylation of NFKBIA protein] (PMID 31790703)
- aureusidin inhibits the reaction [Lipopolysaccharides results in increased expression of NOS2 mRNA] (PMID 31790703)
- aureusidin inhibits the reaction [Lipopolysaccharides results in increased expression of NOS2 protein] (PMID 31790703)
- aureusidin inhibits the reaction [Lipopolysaccharides results in increased expression of PTGS2 mRNA] (PMID 31790703)
- aureusidin inhibits the reaction [Lipopolysaccharides results in increased expression of PTGS2 protein] (PMID 31790703)
- aureusidin inhibits the reaction [Lipopolysaccharides results in increased expression of and affects the localization of RELA protein] (PMID 31790703)
- aureusidin inhibits the reaction [Lipopolysaccharides results in increased expression of TNF mRNA] (PMID 31790703)
- aureusidin inhibits the reaction [Lipopolysaccharides results in increased secretion of TNF protein] (PMID 31790703)

Effects on cell and tissue processes:
- aureusidin inhibits the reaction [Lipopolysaccharides results in increased nitric oxide biosynthetic process], in RAW 264.7 Cells (PMID 31790703)
- tin protoporphyrin IX inhibits the reaction [aureusidin inhibits the reaction [Lipopolysaccharides results in increased nitric oxide biosynthetic process]], in RAW 264.7 Cells (PMID 31790703)
- aureusidin inhibits the reaction [[Lipopolysaccharides affects prostaglandin secretion] which results in increased secretion of Dinoprostone], in RAW 264.7 Cells (PMID 31790703)
- aureusidin inhibits the reaction [[Lipopolysaccharides affects protein import into nucleus] which results in increased import of RELA protein], in RAW 264.7 Cells (PMID 31790703)
- aureusidin results in increased reactive oxygen species biosynthetic process, in RAW 264.7 Cells (PMID 31790703)
